Reaction: NADH (MNXM10) + Long-chain acyl-[acyl-carrier protein] (MNXM730374) = an n-alkanal (MNXM726972) + Acyl-carrier protein (MNXM740694) + NAD(+) (MNXM8)
Not balanced or not checked.
Compounds:
- NADH (MNXM10; chebi:57945), C21H27N7O14P2, charge -2, SMILES NC(=O)C1=CN([C@@H]2O[C@H](COP(=O)([O-])OP(=O)([O-])OC[C@H]3O[C@@H](N4C=NC5=C4N=CN=C5N)[C@H](O)[C@@H]3O)[C@@H](O)[C@H]2O)C=CC1
- Long-chain acyl-[acyl-carrier protein] (MNXM730374; keggC:C20683), C3H4OS*2, charge 0, SMILES [*]CCC(=O)S[*]
- an n-alkanal (MNXM726972; chebi:12834), C3H5O*, charge 0, SMILES [*]CCC=O
- Acyl-carrier protein (MNXM740694; keggC:C00229), H4S*, charge 0, SMILES [H]S[*]([H])([H])[H]
- NAD(+) (MNXM8; chebi:57540), C21H26N7O14P2, charge -1, SMILES NC(=O)C1=CC=C[N+]([C@@H]2O[C@H](COP(=O)([O-])OP(=O)([O-])OC[C@H]3O[C@@H](N4C=NC5=C4N=CN=C5N)[C@H](O)[C@@H]3O)[C@@H](O)[C@H]2O)=C1

The same reaction in each source database:
- KEGG: Long-chain aldehyde + Acyl-carrier protein + NAD+ <=> Long-chain acyl-[acyl-carrier protein] + NADH + H+

Names: long-chain-aldehyde:NAD+ oxidoreductase (acyl-[acyl-carrier protein]-forming); long-chain acyl-[acyl-carrier-protein] reductase
EC numbers: 1.2.1.80 (long-chain acyl-[acyl-carrier-protein] reductase)
Source identifiers: KEGG R09484
MetaNetX MNXR112906
